# OXTR
Organism: Homo sapiens
Identifier: P30559
Protein name: Oxytocin receptor

Regulation collected from pathway and interaction resources:
OXT (Oxytocin-neurophysin 1 proprotein) activates OXTR [CellCall, CellChatDB, CellPhoneDB, CellTalkDB, EMBRACE, Fantom5, Guide2Pharma, HINT, HPMR, HPRD, ICELLNET, KEGG, Ramilowski2015, STRING, Wang, connectomeDB2020, iTALK, scConnect; PMID 10519430, 10698266, 12660315, 1313946, 16158071, 7475979, 7774575, 8955347, 35241813, 35851571, 30737392]
AVP (Vasopressin-neurophysin 2-copeptin) activates OXTR [CellPhoneDB, CellTalkDB, EMBRACE, Fantom5, Guide2Pharma, HPRD, ICELLNET, Ramilowski2015, connectomeDB2020, iTALK, scConnect; PMID 10519430, 11337500, 12446593, 15084136, 16158071, 7475979, 7774575, 7921229, 8955347, 10858434]
GRK2 (G protein-coupled receptor kinase 2) inhibits OXTR [SIGNOR; PMID 16179383]
MYC (Myc proto-oncogene protein) inhibits OXTR [SPIKE; PMID 17093053]
PDPK1 (3-phosphoinositide-dependent protein kinase 1) activates OXTR [SIGNOR; PMID 35104164]
Signalling regulators without a cited paper, each inhibits OXTR: ESR1 [Wang]
Signalling regulators without a cited paper, each activates OXTR: IL6 [Wang]
ESR1 (Estrogen receptor) induces transcription of OXTR [ExTRI, NTNU.Curated; PMID 11694763, 16254027, 23927378, 24275011]
CEBPB (CCAAT/enhancer-binding protein beta) induces transcription of OXTR [ExTRI, TRRUST, DoRothEA confidence D; PMID 16569740, 21734268, 7816817]
FOSB+JUN complex induces transcription of OXTR [ExTRI, NTNU.Curated, TRRUST; PMID 10218980, 15494465, 16569740]
FOSB+JUNB complex induces transcription of OXTR [ExTRI, NTNU.Curated, TRRUST; PMID 10218980, 15494465, 16569740]
FOSB+JUND complex induces transcription of OXTR [ExTRI, NTNU.Curated, TRRUST; PMID 10218980, 15494465, 16569740]
FOSL1+JUN complex induces transcription of OXTR [ExTRI, NTNU.Curated, TRRUST; PMID 10218980, 15494465, 16569740]
FOSL1+JUNB complex induces transcription of OXTR [ExTRI, NTNU.Curated, TRRUST; PMID 10218980, 15494465, 16569740]
FOSL1+JUND complex induces transcription of OXTR [ExTRI, NTNU.Curated, TRRUST; PMID 10218980, 15494465, 16569740]
FOSL2+JUN complex induces transcription of OXTR [ExTRI, NTNU.Curated, TRRUST; PMID 10218980, 15494465, 16569740]
FOSL2+JUNB complex induces transcription of OXTR [ExTRI, NTNU.Curated, TRRUST; PMID 10218980, 15494465, 16569740]
FOSL2+JUND complex induces transcription of OXTR [ExTRI, NTNU.Curated, TRRUST; PMID 10218980, 15494465, 16569740]
FOS+JUN complex induces transcription of OXTR [ExTRI, NTNU.Curated, TRRUST; PMID 10218980, 15494465, 16569740]
FOS+JUNB complex induces transcription of OXTR [ExTRI, NTNU.Curated, TRRUST; PMID 10218980, 15494465, 16569740]
FOS+JUND complex induces transcription of OXTR [ExTRI, NTNU.Curated, TRRUST; PMID 10218980, 15494465, 16569740]
JUN (Transcription factor Jun) induces transcription of OXTR [ExTRI, NTNU.Curated, RegNetwork, TRED, TRRUST, DoRothEA confidence A; PMID 10218980, 15494465, 16569740]
JUN complex induces transcription of OXTR [ExTRI, NTNU.Curated, TRRUST; PMID 10218980, 15494465, 16569740]
JUNB complex induces transcription of OXTR [ExTRI, NTNU.Curated, TRRUST; PMID 10218980, 15494465, 16569740]
JUNB+JUND complex induces transcription of OXTR [ExTRI, NTNU.Curated, TRRUST; PMID 10218980, 15494465, 16569740]
JUND complex induces transcription of OXTR [ExTRI, NTNU.Curated, TRRUST; PMID 10218980, 15494465, 16569740]
JUN+JUNB complex induces transcription of OXTR [ExTRI, NTNU.Curated, TRRUST; PMID 10218980, 15494465, 16569740]
JUN+JUND complex induces transcription of OXTR [ExTRI, NTNU.Curated, TRRUST; PMID 10218980, 15494465, 16569740]
SP1 (Transcription factor Sp1) induces transcription of OXTR [ExTRI, RegNetwork, TRED, TRRUST, DoRothEA confidence A; PMID 16254027, 22030357, 24275011]
CEBPA (CCAAT/enhancer-binding protein alpha) induces transcription of OXTR [ExTRI, GEREDB, NTNU.Curated; PMID 15494465, 21734268]
ESR2 (Estrogen receptor beta) represses transcription of OXTR [ExTRI, GEREDB, NTNU.Curated; PMID 11694763, 9579693]
MAFF (Transcription factor MafF) induces transcription of OXTR [DoRothEA-A, ExTRI, HTRI, HTRIdb, TRRUST, DoRothEA confidence A; PMID 10527846, 16549056]
NFKB1 complex induces transcription of OXTR [ExTRI, TRRUST; PMID 16569740, 21734268]
NFKB1+NFKB2 complex induces transcription of OXTR [ExTRI, TRRUST; PMID 16569740, 21734268]
NFKB1+REL complex induces transcription of OXTR [ExTRI, TRRUST; PMID 16569740, 21734268]
NFKB1+RELA complex induces transcription of OXTR [ExTRI, TRRUST; PMID 16569740, 21734268]
NFKB1+RELB complex induces transcription of OXTR [ExTRI, TRRUST; PMID 16569740, 21734268]
NFKB2 complex induces transcription of OXTR [ExTRI, TRRUST; PMID 16569740, 21734268]
NFKB2+REL complex induces transcription of OXTR [ExTRI, TRRUST; PMID 16569740, 21734268]
NFKB2+RELA complex induces transcription of OXTR [ExTRI, TRRUST; PMID 16569740, 21734268]
NFKB2+RELB complex induces transcription of OXTR [ExTRI, TRRUST; PMID 16569740, 21734268]
REL complex induces transcription of OXTR [ExTRI, TRRUST; PMID 16569740, 21734268]
RELA complex induces transcription of OXTR [ExTRI, TRRUST; PMID 16569740, 21734268]
RELA+RELB complex induces transcription of OXTR [ExTRI, TRRUST; PMID 16569740, 21734268]
RELB complex induces transcription of OXTR [ExTRI, TRRUST; PMID 16569740, 21734268]
REL+RELA complex induces transcription of OXTR [ExTRI, TRRUST; PMID 16569740, 21734268]
REL+RELB complex induces transcription of OXTR [ExTRI, TRRUST; PMID 16569740, 21734268]
AR (Androgen receptor) regulates transcription of OXTR [HTRIdb; PMID 20610535]
FOS (Protein c-Fos) induces transcription of OXTR [ExTRI, NTNU.Curated, TRRUST, DoRothEA confidence D; PMID 10218980]
GABPA (GA-binding protein alpha chain) induces transcription of OXTR [ExTRI, NTNU.Curated, TRRUST, DoRothEA confidence D; PMID 10218980]
GABPB1 (GA-binding protein subunit beta-1) regulates transcription of OXTR [TRRUST; PMID 10218980]
PGR (Progesterone receptor) induces transcription of OXTR [ExTRI, GEREDB, NTNU.Curated; PMID 16254027]
RELA (Transcription factor p65) induces transcription of OXTR [TRRUST, DoRothEA confidence D; PMID 21734268]
ZEB1 (Zinc finger E-box-binding homeobox 1) represses transcription of OXTR [ExTRI, GEREDB, NTNU.Curated; PMID 21079000]
ZEB2 (Zinc finger E-box-binding homeobox 2) represses transcription of OXTR [ExTRI, GEREDB, NTNU.Curated; PMID 21079000]
Binding partners, no direction known: GPRASP1 [HPRD, InnateDB; PMID 15452121]; OXTR [HINT, HPRD; PMID 15089977, 31038917]

Intercellular roles and location: cell surface, extracellular, intracellular, plasma membrane, plasma membrane transmembrane, receptor, transmembrane
SIGNOR pathways: Oxytocin signaling
NetPath pathways: Thymic stromal lymphopoietin (TSLP)